Organism: Nocardia farcinica (strain IFM 10152)

Sub-pathway: pyridoxal 5'-phosphate from pyridoxamine 5'-phosphate
Step 1 of 1: Pyridoxine/pyridoxamine 5'-phosphate oxidase, gene pdxH (NFA_6600), UniProt Q5Z236, EC 1.4.3.5
  pyridoxamine 5'-phosphate + O2 + H2O = pyridoxal 5'-phosphate + H2O2 + NH4(+) [RHEA:15817]
  pyridoxine 5'-phosphate + O2 = pyridoxal 5'-phosphate + H2O2 [RHEA:15149]
  Cofactors: FMN
  Evidence for the pathway: by sequence model

Sub-pathway: pyridoxal 5'-phosphate from pyridoxine 5'-phosphate
Step 1 of 1: Pyridoxine/pyridoxamine 5'-phosphate oxidase, gene pdxH (NFA_6600), UniProt Q5Z236, EC 1.4.3.5
  pyridoxamine 5'-phosphate + O2 + H2O = pyridoxal 5'-phosphate + H2O2 + NH4(+) [RHEA:15817]
  pyridoxine 5'-phosphate + O2 = pyridoxal 5'-phosphate + H2O2 [RHEA:15149]
  Cofactors: FMN
  Evidence for the pathway: by sequence model

Pathway: pyridoxal 5'-phosphate salvage (cofactor metabolism) in Nocardia farcinica (strain IFM 10152).
